Pathway figure: Summary of the effects of increased dietary fat plus ethanol on the AMPK pathway and expression of enzymes involved in fatty acid synthesis
Paper: Increased dietary fat contributes to dysregulation of the LKB1/AMPK pathway and increased damage in a mouse model of early stage ethanol-mediated steatosis. Colin T. Shearn, et al. J Nutr Biochem. ;24(8):1436-1445. PMC3713161, F7
Text mining of the figure suggests these Homo sapiens genes: HFE, ACY1, ACLY

Caption: Summary of the effects of increased dietary fat plus ethanol on the AMPK pathway and expression of enzymes involved in fatty acid synthesis. In combination with ethanol, a moderate fat diet leads to increased LKB1 phosphorylation, decreased ACC phosphorylation, but no significant change in AMPK phosphorylation. When dietary fat is increased, chronic ethanol consumption decreases LKB1 phosphorylation, increases AMPK phosphorylation but has no significant effect on ACC phosphorylation. In both models, nuclear localization of SREBP1c and ChREBP are decreased corresponding to decreased expression of fatty acid synthetic enzymes. (dec-decreased, inc-increased, uc-unchanged).
